Organism: Homo sapiens

Regulation collected from pathway and interaction resources:
1. STK33 (Serine/threonine-protein kinase 33) activates [this gene product] [SIGNOR; PMID 37146716]
2. Binding partners, no direction known: AKAP4 [HPRD, Lit-BM-17; PMID 12606363]; GNA13 [HPRD, Lit-BM-17; PMID 11696326]; PRKAR2A [BioGRID, HINT, HPRD, Lit-BM-17; PMID 10319321, 11278869, 11696326]; ROPN1 [HPRD, Lit-BM-17; PMID 11278869]

Intercellular roles and location: intracellular

Target: AKAP3
Identifier: O75969
Protein name: A-kinase anchor protein 3